MNXR196523: 6-hydroxypseudooxynicotine dehydrogenase

Reaction: 2,6-dihydroxypseudooxynicotine (MNXM1368965) + a reduced two electron carrier (MNXM36) = 6-hydroxypseudooxynicotine (MNXM1412) + Acceptor (MNXM8975) + H2O (WATER)
Not balanced or not checked.
Compounds:
- 2,6-dihydroxypseudooxynicotine (MNXM1368965; chebi:66944), C10H15N2O3, charge 1, SMILES C[NH2+]CCCC(=O)C1=CC=C(O)N=C1O
- a reduced two electron carrier (MNXM36; metacycM:Donor-H2), H4*, charge 0, SMILES [H][*]([H])([H])[H]
- 6-hydroxypseudooxynicotine (MNXM1412; chebi:58682), C10H15N2O2, charge 1, SMILES C[NH2+]CCCC(=O)C1=CN=C(O)C=C1
- Acceptor (MNXM8975; keggC:C00028)
- H2O (WATER; mnx:WATER), H2O, charge 0, SMILES [H]O[H]
EC numbers: 1.5.99.14 (6-hydroxypseudooxynicotine dehydrogenase)

The same reaction in each source database:
- MetaCyc R162-RXN: 6-hydroxypseudooxynicotine + H2O + an oxidized electron carrier => 2,6-dihydroxypseudooxynicotine + a reduced two electron carrier
